# Btn1a1
Organism: Mus musculus
Protein name: Butyrophilin subfamily 1 member A1

Ligands in cell-cell communication lists:
Pthlh (Parathyroid hormone-related protein): listed by Yuzwa 2016